Pathway figure: Parkin-mediated ubiquitin signalling in aggresome formation and autophagy
Paper: Parkin-mediated ubiquitin signalling in aggresome formation and autophagy. Lih-Shen Chin, et al. Biochem Soc Trans. ;38(Pt 1):144-149. PMC2846638, F1
Possible Homo sapiens genes, matched automatically to the figure's text: UBE2V1, UBE2N, PRKN, HDAC6

Caption: Protein misfolding can occur as a result of genetic mutations or oxidative damage (1). Once formed, misfolded proteins may be refolded by chaperones (2) or tagged with Lys48-linked polyubiquitin chains (3) for degradation by the proteasome (4). When the chaperone and proteasome systems fail or are overwhelmed, misfolded proteins form oligomers and aggregates (5) that can cause cytotoxicity. Recent evidence indicates that, under conditions of proteasomal impairment, PD-linked E3 ligase parkin co-operates with the E2 enzyme Ubc13/Uev1a to mediate Lys63-linked polyubiquitination of misfolded proteins (6). The Lys63-linked polyubiquitin chains promote binding to HDAC6 (7) and thereby link the misfolded proteins to the dynein motor complex for retrograde transport towards the MTOC to form the aggresome (8). Lys63-linked polyubiquitination may also promote binding to p62 and thereby facilitate the recruitment of autophagic membrane to the aggresome for the formation of an autophagosome (9). Subsequent fusion of the autophagosome with the lysosome allows the degradation of misfolded and aggregated proteins by lysosomal hydrolases (10).
